SCD5 (SGD:S000005856)
Organism: Saccharomyces cerevisiae S288C
Type: Gene Ontology causal activity model

Annotated activities:
- SCD5 acts in protein secretion [mutant phenotype: PMID 8688556]
- SCD5 acts in positive regulation of clathrin-dependent endocytosis [mutant phenotype: PMID 12356757]
- SCD5 acts in cortical actin cytoskeleton organization [genetic interaction: PMID 12181333]
- SCD5 has protein phosphatase 1 binding; input GLC7 [direct assay, physical interaction: PMID 12356757, PMID 8754819]
Other statements:
- SCD5 (located in actin cortical patch) [direct assay: PMID 12181333]
- SCD5 (located in nucleus) [mutant phenotype: PMID 16251346]